Pathway analysis of metabolomics alterations associated with asthma
Metabolic alterations in the sera of Chinese patients with mild persistent asthma: a GC-MS-based metabolomics analysis. Chun Chang, et al. Acta Pharmacol Sin. 2015 Nov;36(11):1356-1366. PMC4635323, F5

Pathway analysis of metabolomics alterations associated with asthma. The KEGG database was used to search for each differential metabolites. The illustration was generated using the reference maps from KEGG to construct the altered TCA cycle, urea cycle and amino acid metabolic pathway in asthmatic patients.
